One subsystem of iEC1344_C, a genome-scale metabolic model of Escherichia coli C: 4 reactions and 2 genes.
The model file names no subsystems; reactions are grouped by the subsystem or pathway that their identifiers have in BiGG, VMH, KEGG or MetaCyc, so a group may be only a fragment of its pathway.

1. 4 Hydroxyphenylpyruvateoxygen oxidoreductase, EC 1.13.11.27
   CO2 + Homogentisate => 3-(4-Hydroxyphenyl)pyruvate + O2  (cytosol)
   Genes: locus_503

2. 4-[(1R)-1-Hydroxy-2-(methylamino)ethyl]-1,2-benzenediol:oxygen oxidoreductase(deaminating)(flavin-containing), EC 1.4.3.4
   Adrenaline + H2O + O2 => 3,4-Dihydroxymandelaldehyde + Hydrogen peroxide + Methylamine  (cytosol)
   Genes: TynA [locus_4238]

3. Monoamine oxidase (L-Normetanephrine), EC 1.4.3.4
   H2O + L-Normetanephrine + O2 => 3-Methoxy-4-hydroxyphenylglycolaldehyde + Hydrogen peroxide + Ammonium  (cytosol)
   Genes: TynA [locus_4238]

4. 4-(2-Aminoethyl)-1,2-benzenediol:oxygen oxidoreductase(deaminating)(flavin-containing), EC 1.4.3.4, 1.4.9.2, 1.4.3.21, 1.4.99.4
   Dopamine + H2O + O2 => 3,4-Dihydroxyphenylacetaldehyde + Hydrogen peroxide + Ammonium  (cytosol)
   Genes: TynA [locus_4238]

Genes: locus_503, TynA

Subsystem: Tyrosine metabolism